Hexose metabolism in Candida albicans (strain SC5314 / ATCC MYA-2876) (Yeast)

Class: Carbohydrate metabolism

Member: N-acetylglucosamine kinase 1, gene HXK1 (CAALFM_C604580WA), UniProt Q59RW5, EC 2.7.1.59, 2.7.1.1
  N-acetyl-D-glucosamine + ATP => N-acetyl-D-glucosamine 6-phosphate + ADP + H(+) [RHEA:17417] PMID:11298769
  D-mannose + ATP => D-mannose 6-phosphate + ADP + H(+) [RHEA:11028] PMID:11298769
  D-glucose + ATP => D-glucose 6-phosphate + ADP + H(+) [RHEA:17825] PMID:11298769
  D-glucosamine + ATP => D-glucosamine 6-phosphate + ADP + H(+) [RHEA:10948] PMID:11298769
  Location: Cytoplasm. Nucleus. Mitochondrion
  Evidence for the pathway: curator inference (PMID:11298769)
Member: Hexokinase-2, gene HXK2 (CAALFM_CR04510WA), UniProt P83776, EC 2.7.1.1
  a D-hexose + ATP => a D-hexose 6-phosphate + ADP + H(+) [RHEA:22740]
  D-fructose + ATP => D-fructose 6-phosphate + ADP + H(+) [RHEA:16125]
  D-glucose + ATP = D-glucose 6-phosphate + ADP + H(+) [RHEA:17825]
  Location: Cytoplasm
  Function: Catalyzes the phosphorylation of hexose, such as D-glucose and D-fructose, to hexose 6-phosphate (D-glucose 6-phosphate and D-fructose 6-phosphate, respectively). Mediates the initial step of glycolysis by catalyzing phosphorylation of D-glucose to D-glucose 6-phosphate.
  Evidence for the pathway: by similarity
